Curated chemical-gene interactions, Comparative Toxicogenomics Database (part 7 of 8)
Organism: Homo sapiens

- [the compound co-treated with Estradiol] results in decreased expression of RGS5 mRNA (PMID 17404688)
- [Estradiol co-treated with the compound] results in decreased expression of RILPL2 mRNA (PMID 20660070)
- [Estradiol co-treated with the compound] results in increased expression of RNF125 mRNA (PMID 20660070)
- [Estradiol co-treated with the compound] results in decreased expression of RNF139 mRNA (PMID 21453500)
- [Estradiol co-treated with the compound] results in increased expression of RNF144B mRNA (PMID 20660070)
- [Estradiol co-treated with the compound] results in increased expression of RNF150 mRNA (PMID 20660070)
- [the compound co-treated with Estradiol] results in increased expression of RNU11 mRNA (PMID 22950660)
- [Estradiol co-treated with the compound] results in decreased expression of ROBO1 mRNA (PMID 20660070)
- [Estradiol co-treated with the compound] results in increased expression of RORB mRNA (PMID 20660070)
- [the compound co-treated with Estradiol] results in decreased expression of RPL27A mRNA (PMID 17404688)
- [the compound co-treated with Estradiol] results in decreased expression of RPS20 mRNA (PMID 17404688)
- [Estradiol co-treated with the compound] results in decreased expression of RPS6KA3 mRNA (PMID 20660070)
- [the compound co-treated with Estradiol] results in decreased expression of RPS6KA5 mRNA (PMID 17404688)
- [the compound co-treated with Estradiol] results in decreased expression of RRM2 mRNA (PMID 17404688)
- [the compound co-treated with Estradiol] results in decreased expression of RTN3 mRNA (PMID 17404688)
- [Estradiol co-treated with the compound] results in decreased expression of RUNX2 mRNA (PMID 20660070)
- [Estradiol co-treated with the compound] results in decreased expression of RXFP1 mRNA (PMID 20660070)
- [the compound co-treated with Estradiol] results in decreased expression of RXYLT1 mRNA (PMID 17404688)
- [Estradiol co-treated with the compound] results in increased expression of RYR3 mRNA (PMID 20660070)
- [Estradiol co-treated with the compound] results in increased expression of S100A2 mRNA (PMID 20660070)
- [the compound co-treated with Estradiol] results in increased expression of S100A2 mRNA (PMID 17404688)
- [the compound co-treated with Estradiol] results in increased expression of SAA2 mRNA (PMID 17404688)
- [the compound co-treated with Estradiol] results in decreased expression of SASH1 mRNA (PMID 17404688)
- [Estradiol co-treated with the compound] results in decreased expression of SBK1 mRNA (PMID 20660070)
- [the compound co-treated with Estradiol] inhibits the reaction [6-(4-chlorophenyl)imidazo(2,1-b)(1,3)thiazole-5-carbaldehyde O-(3,4-dichlorobenzyl)oxime results in decreased expression of SCD1 mRNA] (PMID 21768169)
- [the compound co-treated with Estradiol] inhibits the reaction [Phenobarbital results in decreased expression of SCD1 mRNA] (PMID 21768169)
- the compound inhibits the reaction [6-(4-chlorophenyl)imidazo(2,1-b)(1,3)thiazole-5-carbaldehyde O-(3,4-dichlorobenzyl)oxime results in decreased expression of SCD1 mRNA] (PMID 21768169)
- the compound inhibits the reaction [Phenobarbital results in decreased expression of SCD1 mRNA] (PMID 21768169)
- [the compound co-treated with Estradiol] results in increased expression of SCGB1D1 mRNA (PMID 17404688)
- [Estradiol co-treated with the compound] results in increased expression of SCGB1D2 mRNA (PMID 20660070)
- [the compound co-treated with Estradiol] results in increased expression of SCGB1D2 mRNA (PMID 17404688)
- [the compound co-treated with Estradiol] results in increased expression of SCGB2A1 mRNA (PMID 17404688)
- [the compound co-treated with Estradiol] results in increased expression of SCGB2A2 mRNA (PMID 17404688)
- [Estradiol co-treated with the compound] results in increased expression of SCIN mRNA (PMID 20660070)
- [Estradiol co-treated with the compound] results in increased expression of SEC14L1 mRNA (PMID 20660070)
- [the compound co-treated with Estradiol] results in increased expression of SEC14L1 mRNA (PMID 17404688)
- [the compound co-treated with Estradiol] results in increased expression of SECTM1 mRNA (PMID 17404688)
- [the compound co-treated with Estradiol] results in increased expression of SELE mRNA (PMID 20226447)
- [Estradiol co-treated with the compound] results in decreased expression of SEMA3B mRNA (PMID 20660070)
- Mifepristone inhibits the reaction [the compound results in increased expression of SEMA3B protein] (PMID 21933904)
- Telmisartan inhibits the reaction [the compound results in increased expression of SEMA3B protein] (PMID 21933904)
- [Estradiol co-treated with the compound] results in increased expression of SEMA3C mRNA (PMID 20660070)
- Mifepristone inhibits the reaction [the compound results in increased expression of SEMA3F protein] (PMID 21933904)
- Telmisartan inhibits the reaction [the compound results in increased expression of SEMA3F protein] (PMID 21933904)
- [Estradiol co-treated with the compound] results in increased expression of SEMA4D mRNA (PMID 20660070)
- [the compound co-treated with Estradiol] results in increased expression of SERPINA3 mRNA (PMID 17404688)
- SERPINA6 protein results in increased transport of the compound (PMID 22932886)
- [the compound co-treated with Estradiol] results in decreased expression of SERPINB2 mRNA (PMID 17404688)
- [the compound co-treated with Estradiol] results in decreased expression of SERPINB5 mRNA (PMID 17404688)
- [Estradiol co-treated with the compound] results in decreased expression of SERPINB9 mRNA (PMID 20660070)
- [the compound co-treated with Estradiol] results in increased expression of SERPINE1 mRNA (PMID 17404688)
- [Estradiol co-treated with the compound] results in decreased expression of SESN3 mRNA (PMID 20660070)
- [Estradiol co-treated with the compound] results in decreased expression of SET mRNA (PMID 21453500)
- [Estradiol co-treated with the compound] results in decreased expression of SGCD mRNA (PMID 20660070)
- [Estradiol co-treated with the compound] results in decreased expression of SGIP1 mRNA (PMID 20660070)
- Fulvestrant inhibits the reaction [the compound results in increased expression of SGK1 mRNA] (PMID 33405908)
- [Estradiol co-treated with the compound] results in decreased expression of SH2D1B mRNA (PMID 20660070)
- [Estradiol co-treated with the compound] results in decreased expression of SHC4 mRNA (PMID 20660070)
- 4-(2-aminoethyl)benzenesulfonylfluoride inhibits the reaction [[Estradiol co-treated with the compound] results in decreased expression of SHH mRNA] (PMID 20660070)
- [Estradiol co-treated with the compound] results in decreased expression of SHH mRNA (PMID 20660070)
- N-(2(R)-2-(hydroxamidocarbonylmethyl)-4-methylpentanoyl)-L-tryptophan methylamide inhibits the reaction [[Estradiol co-treated with the compound] results in decreased expression of SHH mRNA] (PMID 20660070)
- U 0126 promotes the reaction [[Estradiol co-treated with the compound] results in decreased expression of SHH mRNA] (PMID 20660070)
- [Estradiol co-treated with the compound] results in decreased expression of SIGLEC15 mRNA (PMID 20660070)
- [the compound co-treated with Estradiol] results in decreased expression of SIGLEC15 mRNA (PMID 17404688)
- the compound inhibits the reaction [Estradiol results in increased expression of SIPA1L2 mRNA] (PMID 21795739)
- [Estradiol co-treated with the compound] results in decreased expression of SIRPA mRNA (PMID 20660070)
- [the compound co-treated with Estradiol] results in decreased expression of SKP2 protein (PMID 23029392)
- [the compound co-treated with Estradiol] results in decreased expression of SLC14A1 mRNA (PMID 17404688)
- [Estradiol co-treated with the compound] results in decreased expression of SLC15A1 mRNA (PMID 20660070)
- [Estradiol co-treated with the compound] results in increased expression of SLC15A2 mRNA (PMID 20660070)
- [the compound co-treated with Estradiol] results in increased expression of SLC15A2 mRNA (PMID 17404688)
- [Estradiol co-treated with the compound] results in decreased expression of SLC16A6 mRNA (PMID 20660070)
- [the compound co-treated with Estradiol] results in decreased expression of SLC16A6 mRNA (PMID 17404688)
- [Estradiol co-treated with the compound] results in decreased expression of SLC1A1 mRNA (PMID 20660070)
- [Estradiol co-treated with the compound] results in increased expression of SLC1A3 mRNA (PMID 20660070)
- the compound inhibits the reaction [SLC22A1 protein results in increased uptake of 1-Methyl-4-phenylpyridinium] (PMID 12110607)
- the compound inhibits the reaction [SLC22A3 protein results in increased uptake of 1-Methyl-4-phenylpyridinium] (PMID 12110607)
- the compound inhibits the reaction [SLC23A2 protein results in increased uptake of Ascorbic Acid] (PMID 17092984)
- [the compound co-treated with Estradiol] results in increased expression of SLC26A2 mRNA (PMID 17404688)
- [the compound co-treated with Bucladesine] results in increased expression of SLC2A1 protein (PMID 18948400)
- [the compound co-treated with Estradiol] results in decreased expression of SLC2A1 protein (PMID 15350188)
- [Estradiol co-treated with the compound] results in increased expression of SLC30A2 mRNA (PMID 20660070)
- [Estradiol co-treated with the compound] results in increased expression of SLC37A4 mRNA (PMID 20660070)
- [Estradiol co-treated with the compound] results in increased expression of SLC39A14 mRNA (PMID 20660070)
- [Estradiol co-treated with the compound] results in increased expression of SLC39A8 mRNA (PMID 20660070)
- [Estradiol co-treated with the compound] results in increased expression of SLC3A1 mRNA (PMID 20660070)
- [Estradiol co-treated with the compound] results in decreased expression of SLC40A1 mRNA (PMID 20660070)
- [Estradiol co-treated with the compound] results in increased expression of SLC44A2 mRNA (PMID 20660070)
- [Estradiol co-treated with the compound] results in increased expression of SLC44A3 mRNA (PMID 20660070)
- [Estradiol co-treated with the compound] results in decreased expression of SLC47A1 mRNA (PMID 20660070)
- [the compound co-treated with Estradiol] results in increased expression of SLC47A1 mRNA (PMID 17404688)
- [Estradiol co-treated with the compound] results in decreased expression of SLC4A7 mRNA (PMID 20660070)
- [Estradiol co-treated with the compound] results in increased expression of SLC5A9 mRNA (PMID 20660070)
- [the compound co-treated with Estradiol] results in decreased expression of SLC6A11 mRNA (PMID 18692832)
- [the compound co-treated with Estradiol] results in increased expression of SLC7A2 mRNA (PMID 17404688)
- [the compound co-treated with Estradiol] results in increased expression of SLC7A8 mRNA (PMID 17404688)
- the compound inhibits the reaction [Estradiol results in increased expression of SLC8A1 mRNA] (PMID 21795739)
- [Estradiol co-treated with the compound] results in decreased expression of SLCO2A1 mRNA (PMID 20660070)
- Mifepristone promotes the reaction [the compound affects the expression of SLCO2A1 mRNA] (PMID 22414680)
- [the compound co-treated with Estradiol] results in decreased expression of SLCO3A1 mRNA (PMID 17404688)
- [Estradiol co-treated with the compound] results in decreased expression of SLITRK4 mRNA (PMID 20660070)
- [Estradiol co-treated with the compound] results in decreased expression of SMAD3 mRNA (PMID 20660070)
- [Estradiol co-treated with the compound] results in increased expression of SMOC2 mRNA (PMID 20660070)
- [Estradiol co-treated with the compound] results in increased expression of SMYD3 mRNA (PMID 20660070)
- [the compound co-treated with Estradiol] results in decreased expression of SNCAIP mRNA (PMID 17404688)
- [the compound co-treated with Estradiol] results in increased expression of SOCS1 mRNA (PMID 17404688)
- [the compound co-treated with TGFB1 protein] results in decreased expression of SOCS1 mRNA (PMID 21768398)
- [Estradiol co-treated with the compound] results in increased expression of SOCS2 mRNA (PMID 20660070)
- [the compound co-treated with TGFB1 protein] results in decreased expression of SOCS2 mRNA (PMID 21768398)
- [the compound co-treated with TGFB1 protein] results in increased expression of SOCS3 mRNA (PMID 21768398)
- [Estradiol co-treated with the compound] results in decreased expression of SOD2 mRNA (PMID 20660070)
- [the compound co-treated with Estradiol] results in increased expression of SORBS2 mRNA (PMID 17404688)
- [the compound co-treated with Estradiol] results in decreased expression of SOX11 mRNA (PMID 17404688)
- [Estradiol co-treated with the compound] results in decreased expression of SOX4 mRNA (PMID 20660070)
- [the compound co-treated with Estradiol] results in decreased expression of SOX4 mRNA (PMID 17404688)
- [Estradiol co-treated with the compound] results in increased expression of SOX7 mRNA (PMID 20660070)
- [the compound co-treated with Estradiol] results in decreased expression of SOX9 mRNA (PMID 17404688)
- [Estradiol co-treated with the compound] results in increased expression of SPARCL1 mRNA (PMID 20660070)
- [the compound co-treated with Estradiol] results in increased expression of SPARCL1 mRNA (PMID 17404688)
- [Estradiol co-treated with the compound] results in increased expression of SPINK5 mRNA (PMID 20660070)
- [the compound co-treated with Estradiol] results in decreased expression of SPN mRNA (PMID 18692832)
- [the compound co-treated with Estradiol] results in decreased expression of SPON1 mRNA (PMID 17404688)
- [Estradiol co-treated with the compound] results in decreased expression of SPP1 mRNA (PMID 20660070)
- [the compound co-treated with Estradiol] results in increased expression of SPP1 mRNA (PMID 20226447)
- [Estradiol co-treated with the compound] results in decreased expression of SPRY4 mRNA (PMID 20660070)
- [Estradiol co-treated with the compound] results in decreased expression of SPTBN1 mRNA (PMID 20660070)
- SRD5A1 protein results in increased metabolism of the compound (PMID 23183084)
- [SRD5A1 protein results in increased metabolism of the compound] which results in increased chemical synthesis of 5-alpha-Dihydroprogesterone (PMID 23183084)
- SRD5A1 protein results in increased reduction of the compound (PMID 25463305)
- [the compound co-treated with Estradiol] inhibits the reaction [6-(4-chlorophenyl)imidazo(2,1-b)(1,3)thiazole-5-carbaldehyde O-(3,4-dichlorobenzyl)oxime results in decreased expression of SREBF1 mRNA] (PMID 21768169)
- [the compound co-treated with Estradiol] inhibits the reaction [Phenobarbital results in decreased expression of SREBF1 mRNA] (PMID 21768169)
- the compound inhibits the reaction [6-(4-chlorophenyl)imidazo(2,1-b)(1,3)thiazole-5-carbaldehyde O-(3,4-dichlorobenzyl)oxime results in decreased expression of SREBF1 mRNA] (PMID 21768169)
- the compound inhibits the reaction [Phenobarbital results in decreased expression of SREBF1 mRNA] (PMID 21768169)
- [Estradiol co-treated with the compound] results in increased expression of SRGN mRNA (PMID 20660070)
- [Estradiol co-treated with the compound] results in increased expression of SRPX mRNA (PMID 20660070)
- [the compound co-treated with Estradiol] results in increased expression of SRPX mRNA (PMID 17404688)
- [Estradiol co-treated with the compound] results in decreased expression of SSPN mRNA (PMID 20660070)
- [Estradiol co-treated with the compound] results in decreased expression of ST14 mRNA (PMID 20660070)
- [Estradiol co-treated with the compound] results in decreased expression of ST3GAL1 mRNA (PMID 20660070)
- [Estradiol co-treated with the compound] results in decreased expression of ST3GAL5 mRNA (PMID 20660070)
- [Estradiol co-treated with the compound] results in increased expression of ST3GAL6 mRNA (PMID 20660070)
- [Estradiol co-treated with the compound] results in increased expression of ST6GALNAC1 mRNA (PMID 20660070)
- [the compound co-treated with Estradiol] results in decreased expression of ST7 mRNA (PMID 17404688)
- [Estradiol co-treated with the compound] results in decreased expression of STAMBPL1 mRNA (PMID 20660070)
- [Estradiol co-treated with the compound] results in decreased expression of STAP1 mRNA (PMID 21453500)
- 4-(2-aminoethyl)benzenesulfonylfluoride inhibits the reaction [[Estradiol co-treated with the compound] results in decreased expression of STC1 mRNA] (PMID 20660070)
- [Estradiol co-treated with the compound] results in decreased expression of STC1 mRNA (PMID 20660070)
- N-(2(R)-2-(hydroxamidocarbonylmethyl)-4-methylpentanoyl)-L-tryptophan methylamide inhibits the reaction [[Estradiol co-treated with the compound] results in decreased expression of STC1 mRNA] (PMID 20660070)
- pepstatin inhibits the reaction [[Estradiol co-treated with the compound] results in decreased expression of STC1 mRNA] (PMID 20660070)
- [the compound co-treated with Estradiol] results in decreased expression of STC1 mRNA (PMID 17404688)
- U 0126 promotes the reaction [[Estradiol co-treated with the compound] results in decreased expression of STC1 mRNA] (PMID 20660070)
- 4-(2-aminoethyl)benzenesulfonylfluoride inhibits the reaction [[Estradiol co-treated with the compound] results in decreased expression of STC2 mRNA] (PMID 20660070)
- [Estradiol co-treated with the compound] results in decreased expression of STC2 mRNA (PMID 20660070)
- N-(2(R)-2-(hydroxamidocarbonylmethyl)-4-methylpentanoyl)-L-tryptophan methylamide inhibits the reaction [[Estradiol co-treated with the compound] results in decreased expression of STC2 mRNA] (PMID 20660070)
- U 0126 inhibits the reaction [[Estradiol co-treated with the compound] results in decreased expression of STC2 mRNA] (PMID 20660070)
- [Estradiol co-treated with the compound] results in increased expression of STEAP4 mRNA (PMID 20660070)
- [the compound co-treated with Estradiol] results in increased expression of STEAP4 mRNA (PMID 17404688)
- [the compound co-treated with Estradiol] results in decreased expression of STMN2 mRNA (PMID 17404688)
- [Estradiol co-treated with the compound] results in increased expression of STRBP mRNA (PMID 20660070)
- [Estradiol co-treated with the compound] results in increased expression of STXBP6 mRNA (PMID 20660070)
- 13beta-methyl 19-nor-steroid inhibits the reaction [the compound results in increased expression of SULT1E1 mRNA] (PMID 22414680)
- 4-nonylphenol inhibits the reaction [the compound results in increased expression of SULT1E1 mRNA] (PMID 22414680)
- Apigenin inhibits the reaction [the compound results in increased expression of SULT1E1 mRNA] (PMID 22414680)
- bisphenol A inhibits the reaction [the compound results in increased expression of SULT1E1 mRNA] (PMID 22414680)
- Mifepristone inhibits the reaction [the compound results in increased expression of SULT1E1 mRNA] (PMID 22414680)
- Mifepristone inhibits the reaction [the compound results in increased expression of SULT1E1 protein] (PMID 22414680)
- perfluorooctanoic acid inhibits the reaction [the compound affects the expression of SULT1E1 mRNA] (PMID 31896193)
- the compound inhibits the reaction [perfluorooctanoic acid inhibits the reaction [the compound affects the expression of SULT1E1 mRNA]] (PMID 31896193)
- [Estradiol co-treated with the compound] results in decreased expression of SVIL mRNA (PMID 20660070)
- [Estradiol co-treated with the compound] results in increased expression of SYBU mRNA (PMID 20660070)
- [the compound co-treated with Estradiol] results in increased expression of SYBU mRNA (PMID 17404688)
- [Estradiol co-treated with the compound] results in decreased expression of SYNE1 mRNA (PMID 20660070)
- [the compound co-treated with Estradiol] results in decreased expression of SYNJ2 mRNA (PMID 17404688)
- [Estradiol co-treated with the compound] results in increased expression of SYNPO2 mRNA (PMID 20660070)
- [Estradiol co-treated with the compound] results in decreased expression of SYTL5 mRNA (PMID 20660070)
- [Estradiol co-treated with the compound] results in decreased expression of TACSTD2 mRNA (PMID 20660070)
- [Estradiol co-treated with the compound] results in increased expression of TAP2 mRNA (PMID 20660070)
- [the compound co-treated with Estradiol] results in decreased expression of TBC1D19 mRNA (PMID 17404688)
- [Estradiol co-treated with the compound] results in decreased expression of TC2N mRNA (PMID 20660070)
- [Estradiol co-treated with the compound] results in increased expression of TCEA3 mRNA (PMID 20660070)
- [the compound co-treated with Estradiol] results in decreased expression of TCF4 mRNA (PMID 17404688)
- [Estradiol co-treated with the compound] results in decreased expression of TEK mRNA (PMID 20660070)
- [Estradiol co-treated with the compound] results in increased expression of TENM4 mRNA (PMID 20660070)
- TEX12 gene SNP affects the susceptibility to the compound (PMID 25622337)
- [Estradiol co-treated with the compound] results in increased expression of TFEB mRNA (PMID 20660070)
- [Estradiol co-treated with the compound] results in decreased expression of TFF1 mRNA (PMID 20660070)
- Fulvestrant inhibits the reaction [the compound results in increased expression of TFF1 mRNA] (PMID 22562034)
- [the compound co-treated with Estradiol] affects the expression of TFF1 mRNA (PMID 17404688)
- [the compound co-treated with Estradiol] results in increased expression of TFF3 mRNA (PMID 17404688)
- [Estradiol co-treated with the compound] results in decreased expression of TFPI mRNA (PMID 20660070)
- [Estradiol co-treated with the compound] results in increased expression of TFPI2 mRNA (PMID 20660070)
- [Estradiol co-treated with the compound] results in decreased expression of TGDS mRNA (PMID 21453500)
- [Estradiol co-treated with the compound] results in decreased expression of TGFA mRNA (PMID 20660070)
- [the compound co-treated with TGFB1 protein] results in increased expression of TMT1A mRNA (PMID 21768398)
- the compound inhibits the reaction [Vaccines, Virus-Like Particle results in decreased expression of TGFB1 protein] (PMID 20130130)
- TGFB1 protein promotes the reaction [the compound results in increased expression of TNFSF13B mRNA] (PMID 21768398)
- TGFB1 protein results in decreased secretion of the compound (PMID 18635743)
- [Estradiol co-treated with the compound] results in decreased expression of TGFB2 mRNA (PMID 20660070)
- [the compound co-treated with Estradiol] results in decreased expression of TGFB2 mRNA (PMID 17404688)
- [the compound co-treated with Estradiol] results in decreased expression of TGFB3 mRNA (PMID 17404688)
- [the compound co-treated with Estradiol] results in decreased expression of TGM2 mRNA (PMID 17404688)
- [Estradiol co-treated with the compound] results in decreased expression of THBD mRNA (PMID 20660070)
- [the compound co-treated with Estradiol] results in increased expression of THBD mRNA (PMID 17404688)
- [Estradiol co-treated with the compound] results in decreased expression of THBS1 mRNA (PMID 20660070)
- [the compound co-treated with Estradiol] results in increased expression of THBS2 mRNA (PMID 20226447)
- [Estradiol co-treated with the compound] results in increased expression of THEM4 mRNA (PMID 20660070)
- [the compound co-treated with Estradiol] results in increased expression of THSD7A mRNA (PMID 17404688)
- [Estradiol co-treated with the compound] results in increased expression of THUMPD1 mRNA (PMID 20660070)
- [the compound co-treated with Estradiol] results in decreased expression of THY1 mRNA (PMID 17404688)
- [Estradiol co-treated with the compound] results in increased expression of TIGD2 mRNA (PMID 20660070)
- [the compound co-treated with Estradiol] results in increased expression of TIMP1 mRNA (PMID 20226447)
- [the compound co-treated with Triclosan] results in decreased expression of TIMP2 mRNA (PMID 26604029)
- [Estradiol co-treated with the compound] results in decreased expression of TIMP3 mRNA (PMID 20660070)
- [the compound co-treated with Estradiol] results in decreased expression of TIMP3 mRNA (PMID 20226447)
- [Estradiol co-treated with the compound] results in increased expression of TIPARP mRNA (PMID 20660070)
- [Estradiol co-treated with the compound] results in increased expression of TJP2 mRNA (PMID 20660070)
- [the compound co-treated with Estradiol] results in increased expression of TLR2 mRNA (PMID 17404688)
- [Proteoglycans co-treated with the compound] inhibits the reaction [Lipopolysaccharides results in increased expression of TLR4 protein] (PMID 22314502)
- [Estradiol co-treated with the compound] results in decreased expression of TMEM120B mRNA (PMID 20660070)
- [Estradiol co-treated with the compound] results in decreased expression of TMEM132A mRNA (PMID 20660070)
- [Estradiol co-treated with the compound] results in increased expression of TMEM132C mRNA (PMID 20660070)
- [Estradiol co-treated with the compound] results in decreased expression of TMEM158 mRNA (PMID 20660070)
- [the compound co-treated with Estradiol] results in decreased expression of TMEM158 mRNA (PMID 17404688)
- [Estradiol co-treated with the compound] results in decreased expression of TMEM163 mRNA (PMID 20660070)
- [Estradiol co-treated with the compound] results in decreased expression of TMEM200A mRNA (PMID 20660070)
- [Estradiol co-treated with the compound] results in decreased expression of TMEM47 mRNA (PMID 20660070)
- [Estradiol co-treated with the compound] results in increased expression of TMEM61 mRNA (PMID 20660070)
- [Estradiol co-treated with the compound] results in decreased expression of TMOD1 mRNA (PMID 20660070)
- [Estradiol co-treated with the compound] results in decreased expression of TMPRSS3 mRNA (PMID 20660070)
- [the compound co-treated with Estradiol] results in decreased expression of TMSB15A mRNA (PMID 17404688)
- [Estradiol co-treated with the compound] results in decreased expression of TMSB15B mRNA (PMID 20660070)
- [Estradiol co-treated with the compound] results in increased expression of TMTC1 mRNA (PMID 20660070)
- [Estradiol co-treated with the compound] results in decreased expression of TNC mRNA (PMID 20660070)
- [the compound co-treated with Estradiol] results in increased expression of TNC mRNA (PMID 20226447)
- [the compound co-treated with Estradiol] inhibits the reaction [Vaccines, Virus-Like Particle results in increased expression of TNF protein] (PMID 20130130)
- [the compound co-treated with Lipopolysaccharides] results in increased expression of TNF protein (PMID 16318612)
- the compound inhibits the reaction [Vaccines, Virus-Like Particle results in increased expression of TNF protein] (PMID 20130130)
- TNF protein results in decreased abundance of the compound (PMID 16891052)
- 4-(2-aminoethyl)benzenesulfonylfluoride inhibits the reaction [[Estradiol co-treated with the compound] results in decreased expression of TNFAIP6 mRNA] (PMID 20660070)
- [Estradiol co-treated with the compound] results in decreased expression of TNFAIP6 mRNA (PMID 20660070)
- N-(2(R)-2-(hydroxamidocarbonylmethyl)-4-methylpentanoyl)-L-tryptophan methylamide inhibits the reaction [[Estradiol co-treated with the compound] results in decreased expression of TNFAIP6 mRNA] (PMID 20660070)
- pepstatin inhibits the reaction [[Estradiol co-treated with the compound] results in decreased expression of TNFAIP6 mRNA] (PMID 20660070)

Compound: Progesterone (MeSH D011374)
